MNXR140792: 2-keto-4-methylthiobutyrate transamination

Reaction: 4-methylsulfanyl-2-oxobutanoate + L-phenylalanine = 3-phenylpyruvate + L-methionine
Mass and charge balanced.
Compounds:
- 4-methylsulfanyl-2-oxobutanoate (MNXM276; chebi:16723), C5H7O3S, charge -1, SMILES CSCCC(=O)C(=O)[O-]
- L-phenylalanine (MNXM741664; chebi:58095), C9H11NO2, charge 0, SMILES [NH3+][C@@H](CC1=CC=CC=C1)C(=O)[O-]
- 3-phenylpyruvate (MNXM730221; chebi:18005), C9H7O3, charge -1, SMILES O=C([O-])C(=O)CC1=CC=CC=C1
- L-methionine (MNXM738804; chebi:57844), C5H11NO2S, charge 0, SMILES CSCC[C@H]([NH3+])C(=O)[O-]
EC numbers: 2.6.1.15 (glutamine--pyruvate transaminase); 2.6.1.28 (tryptophan--phenylpyruvate transaminase)

The same reaction in each source database:
- BiGG UNK5_1 (2-keto-4-methylthiobutyrate transamination): L-Methionine + Phenylpyruvate = L-Phenylalanine + 2-keto-4-methylthiobutyrate
- MetaCyc RXN-7708 (methionine--phenylpyruvate transaminase): L-methionine + 3-phenyl-2-oxopropanoate <=> 4-(methylsulfanyl)-2-oxobutanoate + L-phenylalanine
- SABIO-RK 11201: L-Phenylalanine + 4-Methylthio-2-oxobutanoate = L-Methionine + Phenylpyruvate
- ModelSEED rxn11200 (methionine--phenylpyruvate transaminase; Aminotransferase; RXN-7708.c): L-Phenylalanine + 4-methylthio 2-oxobutyrate = L-Methionine + Phenylpyruvate
